A KEGG ortholog group

## Reactions catalysed
* 9alpha-Copalyl diphosphate <=> Stemod-13(17)-ene + Diphosphate (R09116)

## Pathways
* Diterpenoid biosynthesis (map00904)
* Biosynthesis of secondary metabolites (map01110)

## Functional classification
* Enzymes > 4. Lyases > 4.2  Carbon-oxygen lyases > 4.2.3  Acting on phosphates > 4.2.3.34  this ortholog

The ortholog described above: stemod-13(17)-ene synthase
KEGG ortholog K14045
Symbol: KSL11
EC: 4.2.3.34

## Cross-references
* GO: 0034283

## References
* Morrone D et al. An unexpected diterpene cyclase from rice: functional identification of a stemodene synthase. Arch Biochem Biophys 448:133-40 (2006) doi:10.1016/j.abb.2005.09.001
